Chen2011/2 - bone marrow invasion relative model (BioModels BIOMD0000000795)

Organism: Homo sapiens
Publication: PMID 21967667
Annotated as: NCIT:C20625

The paper describes a model of tumor invasion to bone marrow. Created by COPASI 4.26 (Build 213)
This model is described in the article: Modeling invasion of metastasizing cancer cells to bone marrow utilizing ecological principles Kun-Wan Chen, Kenneth J Pienta Theoretical Biology and Medical Modelling 2011, 8:36
Abstract:
Background: The invasion of a new species into an established ecosystem can be directly compared to the steps involved in cancer metastasis. Cancer must grow in a primary site, extravasate and survive in the circulation to then intravasate into target organ (invasive species survival in transport). Cancer cells often lay dormant at their metastatic site for a long period of time (lag period for invasive species) before proliferating (invasive spread). Proliferation in the new site has an impact on the target organ microenvironment (ecological impact) and eventually the human host (biosphere impact). Results: Tilman has described mathematical equations for the competition between invasive species in a structured habitat. These equations were adapted to study the invasion of cancer cells into the bone marrow microenvironment as a structured habitat. A large proportion of solid tumor metastases are bone metastases, known to usurp hematopoietic stem cells (HSC) homing pathways to establish footholds in the bone marrow. This required accounting for the fact that this is the natural home of hematopoietic stem cells and that they already occupy this structured space. The adapted Tilman model of invasion dynamics is especially valuable for modeling the lag period or dormancy of cancer cells. Conclusions: The Tilman equations for modeling the invasion of two species into a defined space have been modified to study the invasion of cancer cells into the bone marrow microenvironment. These modified equations allow a more flexible way to model the space competition between the two cell species. The ability to model initial density, metastatic seeding into the bone marrow and growth once the cells are present, and movement of cells out of the bone marrow niche and apoptosis of cells are all aspects of the adapted equations. These equations are currently being applied to clinical data sets for verification and further refinement of the models.

Compartments: bone marrow (size 1) BTO:0000141, NCIT:C94498

Species
- H: initial 0.5; CL:0000037. HSC density init=0.5/0.85/0.84
- T: initial 0.0001; CL:0001064. cancer cell density int=0.0001/0.01/0.0001

Reactions
1. HSC growth: (nothing) => H
   modifier: T (lowers the rate)
   rate = bone_marrow * hg(b2, H, v, T)
   GO:0008283
2. HSC death: H => (nothing)
   rate = bone_marrow * u2 * H
   GO:0008219
3. Tumor growth: (nothing) => T
   modifier: H (lowers the rate)
   rate = bone_marrow * hg(b1, T, k, H)
   GO:0008283
4. Tumor death: T => (nothing)
   rate = bone_marrow * u1 * T
   GO:0008219
5. Tumor inhibition: T => (nothing)
   modifier: H (raises the rate)
   rate = bone_marrow * ti(b2, T, H, v)
   GO:0008219
6. HSC inhibition: H => (nothing)
   modifier: T (raises the rate)
   rate = bone_marrow * ti(b1, H, T, k)
   GO:0008219

Functions
- hg(b, pro, const, mod) = b * pro * (1 - pro - (1 - const) * mod)
- ti(b, sub, mod, con) = b * sub * mod * con

Parameters
b1 = 0.2 1; u1 = 0.1 1; b2 = 0.8 1; u2 = 0.1 1; v = 0.1 1; k = 0.9 1